Text mining of the figure suggests these Homo sapiens genes: TRA, CSF3, TRB, FUT1, IL2, TRG, TRD, CSF3R, IL2RA

Caption: (A) T lymphocytes are normally in the resting, or G0, phase of the cell cycle. Signals from the TCR promote the transition from G0 to G1, which renders the cells competent to progress further through the cell cycle by stimulating the expression of the genes encoding IL-2 and the subunits of IL-2R. Subsequently, the IL-2–IL-2R interaction is responsible for blastic transformation and G1 progression, which moves the cell through the G1 phase of the cell cycle to the point that the cells no longer require signals from the IL-2–IL-2R interaction (i.e., past the R-point [R]) to enter S phase and subsequently undergo mitosis. (B) HSCs, like resting mature T lymphocytes, are also normally in G0. Unlike the T lymphocyte lineage, little is known regarding the cytokines and receptors responsible for stimulating the HSCs to leave G0 and enter the cell cycle. Even so, once this G0-G1 transition occurs and an HSC has given rise to a committed progenitor cell, such as a committed granulocyte precursor, the cytokines responsible for G1 progression are known, and this is exemplified in the figure by G-CSF acting on a committed granulocyte precursor to promote the progression from the G1 to the S, G2, and M phases.
Paper: Following the cytokine signaling pathway to leukemogenesis: a chronology. Kendall A. Smith, et al. J Clin Invest. 2008 Nov 3;118(11):3564-3573. PMC2575728, F1
Pathway figure: Following the cytokine signaling pathway to leukemogenesis: a chronology
